trichothecene biosynthetic gene cluster (FunBGCs FBGC00104)

Organism: Fusarium aff. graminearum CBS 138562
Core enzymes: TC (Tri5)

Genes, in cluster order
- Tri8 (ANO39735.1): esterase Tri8
- Tri3 (ANO39731.1): acetyltransferase Tri3
- Tri4 (ANO39733.1): cytochrome P450 monooxygenase Tri4
- Tri6 (ANO39738.1): transcription factor Tri6
- Tri5 (ANO39736.1): terpene synthase Tri5
- Tri10 (ANO39734.1): transcription factor Tri10
- Tri9 (ANO39739.1): hypothetical protein Tri9
- Tri11 (ANO39732.1): cytochrome P450 monooxygenase Tri11
- Tri12 (ANO39730.1): major facilitator superfamily transporter Tri12
- Tri14 (ANO39737.1): hypothetical protein Tri14

References: PMID 27845742, doi:10.3390/toxins8110330